A human gene variant entry

## Variations
mutations; OmimVar: 609743

## Networks
IgSF CAM signaling (nt06546)

## Diseases
Charcot-Marie-Tooth disease (H00264)

This variant is NECL1 mutation.
KEGG variant 57863v1, Homo sapiens
Type: Loss of function
Gene: CADM3  cell adhesion molecule 3 isoform 2 precursor

## References
Rebelo AP et al. A CADM3 variant causes Charcot-Marie-Tooth disease with marked upper limb involvement. Brain 144:1197-1213 (2021) doi:10.1093/brain/awab019
